Reaction: ATP + Salicylate <-> Diphosphate + Salicyl-AMP (SABIO-RK)

Aspergillus fumigatus: Acid--amino-acid ligases (peptide synthases) (EC 6.3.2), fmqA (Q4WLW5). Source: Anthranilate-activating modules from fungal nonribosomal peptide assembly lines (PMID 20225828).
  - ATP + Salicylate => Salicyl-AMP + Diphosphate; rate law Michaelis-Menten; recombinant; 25 °C; kcat/Km(Salicylate) 400 M^-1 s^-1, Km(Salicylate) 1.7e-05 ± 2.6e-06 M, concentration(unknown compound) 5e-06 M, kcat 0.006667 ± 0.0002 s^-1, Vmax 3.333e-12 ± 9.833e-14 mol/s, concentration(Salicylate) 0 to 0.001 M